Organism: Homo sapiens
Specific function: Seems to play a role in the correct specification of the left-right axis. May antagonize NODAL and BMP4 signaling. Cystine knot-containing proteins play important roles during development, organogenesis, tissue growth and differentiation (By similarity).
Domains: DAN (PF03045)

## Associated metabolites
Cystine

## Gene Ontology
Biological process: negative regulation of transforming growth factor beta receptor signaling pathway; signal transduction involved in regulation of gene expression; determination of heart left/right asymmetry; atrial septum development; determination of left/right asymmetry in lateral mesoderm; negative regulation of BMP signaling pathway; negative regulation of nodal signaling pathway; negative regulation of nodal signaling pathway involved in determination of lateral mesoderm left/right asymmetry; sequestering of BMP in extracellular matrix; sequestering of nodal from receptor via nodal binding; ventricular septum development
Cellular component: extracellular space; extracellular region
Molecular function: morphogen activity

## References
PMID 14702039, PMID 15489334, PMID 15254711

Protein: DAN domain family member 5 (gene DAND5, UniProt Q8N907, HMDBP12817); also called Cerberus-like protein 2, Cysteine knot superfamily 1, BMP antagonist 3, Gremlin-3, Cerl-2